A drug

[Properties]
- Formula: C2041H3114N558O641S25
- Exact mass: 46496.1245
- Mol weight: 46525.60
- Type: Peptide
- Sequence: YNSGKLXXFV QGNLXRXCMX XKCSFXXARX VFXNTXRTTX FWKQYVDGDQ CESNPCLNGG SCKDDINSYE CWCPFGFEGK NCELDVTCNI KNGRCEQFCK NSADNKVVCS CTEGYRLAEN QKSCEPAVPF PCGRVSVSQT SKLTRAEAVF PDVDYVNSTE AETILDNITQ STQSFNDFTR VVGGEDAKPG QFPWQVVLNG KVDAFCGGSI VNEKWIVTAA HCVETGVKIT VVAGEHNIEE TEHTEQKRNV IRIIPHHNYN AAINKYNHDI ALLELDEPLV LNSYVTPICI ADKEYTNIFL KFGSGYVSGW GRVFHKGRSA LVLQYLRVPL VDRATCLRST KFTIYNNMFC AGFHEGGRDS CQGDSGGPHV TEVEGTSFLT GIISWGEECA MKGKYGIYTK VSRYVNWIKE KTKLT (Disulfide bridge: 18-23, 51-62, 56-71, 73-82, 88-99, 95-109, 111-124, 132-289, 206-222, 336-350, 361-389)

[Efficacy]
- Bleeding suppressant, Replenisher (coagulation factor)

[Targets]
- F9* [HSA_VAR:2158v1]

[Pathways of the targets]
- Complement and coagulation cascades (hsa04610)

[Networks]
- Coagulation cascade (nt06514)

[Interactions]
- Drug interaction

[Class]
- Blood modifier agent
- DG02016  Hemostatics
- DG02014  Blood coagulation accelerant
- DG02013  Blood coagulation factor

The drug described above: Nonacog beta pegol (INN)
KEGG drug D10757
Also called: Nonacog beta pegol (genetical recombination) (JAN); Refixia (TN)

[Classification]
- Anatomical Therapeutic Chemical (ATC) classification > B BLOOD AND BLOOD FORMING ORGANS > B02 ANTIHEMORRHAGICS > B02B VITAMIN K AND OTHER HEMOSTATICS > B02BD Blood coagulation factors > B02BD04 Coagulation factor IX
- Therapeutic category of drugs in Japan > 6  Agents against pathologic organisms and parasites > 63  Biological preparations > 634  Human blood preparations > 6343  Plasma preparations
- Drug groups > Blood modifier agent > DG02016  Hemostatics > DG02014  Blood coagulation accelerant > DG02013  Blood coagulation factor > DG00171  Blood coagulation factor IX
- Target-based classification of drugs > Peptidases and inhibitors > Serine peptidases > Chymotrypsin family > F9* [HSA_VAR:2158v1]
- New drug approvals in Europe [br08329.html] > European public assessment reports (EPAR) authorised medicine
- New drug approvals in Japan [br08318.html] > Drugs with new active ingredients

[Comment]
- blood coagulation factor
- Therapeutic category: 6343
- ATC code: B02BD04
- Chemical structure group: DG00171
- Product (DG00171): D08797<JP/US> D08794<JP> D05201<JP> D10757<JP> D10770<JP>

[Cross-references]
- CAS: 1175512-71-6
- PubChem: 295369347
